A pathway curated in 3 organisms.

Members:
- Enniatin synthase (EC 6.3.2.-, 2.1.1.-), 2 proteins
- Enniatin synthetase (EC 6.1.2.-, 2.1.1.-), 1 protein

Pathway: enniatin biosynthesis (antibiotic biosynthesis).
